# Lesion bypass by TLS and DSB formation
KEGG network element N01465, Homo sapiens
Type: Reference

## Definition
FANCD2+FANCI+Ub -> FAN1 == SLX+MUS81+EME1 == ERCC4+ERCC1+SNM1A -> REV1,REV3L,REV7

## Steps
Step 1: FANCD2+FANCI+Ub (FANCD2+FANCI+UBB) activates FAN1.
Step 2: FAN1 forms a complex with SLX+MUS81+EME1 (SLX4+SLX1A+SLX1B+MUS81+EME1).
Step 3: SLX+MUS81+EME1 forms a complex with ERCC4+ERCC1+SNM1A (ERCC4+ERCC1+DCLRE1A).
Step 4: ERCC4+ERCC1+SNM1A activates REV1,REV3L,REV7 (REV1, REV3L, MAD2L2).

## Genes
  FANCD2; FA complementation group D2 (GeneID 2177)
  FANCI; FA complementation group I (GeneID 55215)
  UBB; ubiquitin B (GeneID 7314)
  FAN1; FANCD2 and FANCI associated nuclease 1 (GeneID 22909)
  SLX4; SLX4 structure-specific endonuclease subunit (GeneID 84464)
  SLX1A; SLX1 homolog A, structure-specific endonuclease subunit (GeneID 548593)
  SLX1B; SLX1 homolog B, structure-specific endonuclease subunit (GeneID 79008)
  MUS81; MUS81 structure-specific endonuclease subunit (GeneID 80198)
  EME1; essential meiotic structure-specific endonuclease 1 (GeneID 146956)
  ERCC4; ERCC excision repair 4, endonuclease catalytic subunit (GeneID 2072)
  ERCC1; ERCC excision repair 1, endonuclease non-catalytic subunit (GeneID 2067)
  DCLRE1A; DNA cross-link repair 1A (GeneID 9937)
  REV1; REV1 DNA directed polymerase (GeneID 51455)
  REV3L; REV3 like, DNA directed polymerase zeta catalytic subunit (GeneID 5980)
  MAD2L2; mitotic arrest deficient 2 like 2 (GeneID 10459)

## Network maps
  Interstrand crosslink repair (nt06508)

## Pathways
  Fanconi anemia pathway (hsa03460)

## References
  Michl J et al. Interplay between Fanconi anemia and homologous recombination pathways in genome integrity. EMBO J 35:909-23 (2016) doi:10.15252/embj.201693860
  Ceccaldi R et al. The Fanconi anaemia pathway: new players and new functions. Nat Rev Mol Cell Biol 17:337-49 (2016) doi:10.1038/nrm.2016.48
  Basbous J and Constantinou A. A tumor suppressive DNA translocase named FANCM. Crit Rev Biochem Mol Biol 54:27-40 (2019) doi:10.1080/10409238.2019.1568963
